Pinx1 (MGI:MGI:1919650)
Organism: Mus musculus
Type: Gene Ontology causal activity model

Annotated activities:
- Pinx1 acts causally upstream of or within telomere maintenance via telomerase [PMID 11701125]
Other statements:
- Pinx1 (located in chromosome, telomeric region) [PMID 11701125]
- Pinx1 (located in nucleolus) [PMID 11701125]